MNXR151161: ATP:D-allose 6-phosphotransferase

Reaction: H(+) + ATP + D-allopyranose = ADP + D-Allose 6-phosphate
Mass and charge balanced.
Compounds:
- H(+) (MNXM1; mnx:PROTON), H, charge 1, SMILES [H+]
- ATP (MNXM3; chebi:30616), C10H12N5O13P3, charge -4, SMILES NC1=NC=NC2=C1N=CN2[C@@H]1O[C@H](COP(=O)([O-])OP(=O)([O-])OP(=O)([O-])[O-])[C@@H](O)[C@H]1O
- D-allopyranose (MNXM732105; chebi:4093), C6H12O6, charge 0, SMILES OC[C@H]1OC(O)[C@H](O)[C@H](O)[C@@H]1O
- ADP (MNXM40333; chebi:456216), C10H12N5O10P2, charge -3, SMILES NC1=NC=NC2=C1N=CN2[C@@H]1O[C@H](COP(=O)([O-])OP(=O)([O-])[O-])[C@@H](O)[C@H]1O
- D-Allose 6-phosphate (MNXM729665; keggC:C02962), C6H13O9P, charge 0, SMILES O=P(O)(O)OC[C@H]1OC(O)[C@H](O)[C@H](O)[C@@H]1O
EC numbers: 2.7.1.1 (hexokinase); 2.7.1.55 (allose kinase)

The same reaction in each source database:
- KEGG R03576 (ATP:D-allose 6-phosphotransferase): ATP + D-Allose <=> ADP + D-Allose 6-phosphate
- ModelSEED rxn36734 (hexokinase; ATP-dependent hexokinase; ATP:D-hexose 6-phosphotransferase; HEXOKINASE-RXN.c.metaexp.ALLOSE_D-ALLOSE-6-PHOSPHATE; glucose ATP phosphotransferase; hexokinase (phosphorylating); hexokinase D; hexokinase type IV; hexokinase type IV glucokinase): ATP + D-Allose = ADP + H+ + D-Hexose 6-phosphate
- ModelSEED rxn36741 (hexokinase; ATP-dependent hexokinase; ATP:D-hexose 6-phosphotransferase; HEXOKINASE-RXN.d.metaexp.ALLOSE_D-ALLOSE-6-PHOSPHATE; glucose ATP phosphotransferase; hexokinase (phosphorylating); hexokinase D; hexokinase type IV; hexokinase type IV glucokinase): ATP + D-Allose = ADP + H+ + D-Hexose 6-phosphate
